Automatic matches of the figure's words to Homo sapiens gene names (unchecked): ART1, ACOX3

Caption: Ascaroside biosynthesis from a very long‐chain fatty acid (C28) assumed to serve as a precursor for all ascarosides. The unknown pathway of ascarylose synthesis and attachment is represented by two mass‐ and charge‐balanced reactions (RCC0211 and RCC0227, ). Reactions from the iterative peroxisomal beta‐oxidation of long‐chain ascaroside are lumped to only keep a minimal number of intermediate metabolites in the reconstruction. In total, the synthesis of seven ascarosides is reconstructed, covering the most abundant ascaroside species in Caenorhabditis elegans.A detailed representation of the peroxisomal beta‐oxidation during ascaroside biosynthesis. The lumped peroxisomal beta‐oxidation reactions in (A) represent the net reaction that comes out of one or multiple iterations of the pathway in (B).
Paper: Modeling tissue‐relevant Caenorhabditis elegans metabolism at network, pathway, reaction, and metabolite levels. Lutfu Safak Yilmaz, et al. Mol Syst Biol. 2020 Oct;16(10):e9649. PMC7537831, Figure EV1
Pathway figure: Modeling tissue‐relevant Caenorhabditis elegans metabolism at network, pathway, reaction, and metabolite levels
